Reaction: 3-oxo-lignoceroyl-ACPs (MNXM10100) + H(+) (MNXM1) + NADPH (MNXM738702) = R-3-hydroxylignoceroyl-ACPs (MNXM12846) + NADP(+) (MNXM5)
Mass and charge balanced.
Compounds:
- 3-oxo-lignoceroyl-ACPs (MNXM10100; seedM:cpd22079), C38H70N3O10PS*2, charge 0, SMILES [*][NH2+][C@@H](COP(=O)([O-])OCC(C)(C)[C@@H](O)C(=O)NCCC(=O)NCCSC(=O)CC(=O)CCCCCCCCCCCCCCCCCCCCC)C([*])=O
- H(+) (MNXM1; mnx:PROTON), H, charge 1, SMILES [H+]
- NADPH (MNXM738702; chebi:57783), C21H26N7O17P3, charge -4, SMILES NC(=O)C1=CN([C@@H]2O[C@H](COP(=O)([O-])OP(=O)([O-])OC[C@H]3O[C@@H](N4C=NC5=C4N=CN=C5N)[C@H](OP(=O)([O-])[O-])[C@@H]3O)[C@@H](O)[C@H]2O)C=CC1
- R-3-hydroxylignoceroyl-ACPs (MNXM12846; seedM:cpd28028), C38H72N3O10PS*2, charge 0, SMILES [*][NH2+][C@@H](COP(=O)([O-])OCC(C)(C)[C@@H](O)C(=O)NCCC(=O)NCCSC(=O)C[C@H](O)CCCCCCCCCCCCCCCCCCCCC)C([*])=O
- NADP(+) (MNXM5; chebi:58349), C21H25N7O17P3, charge -3, SMILES NC(=O)C1=CC=C[N+]([C@@H]2O[C@H](COP(=O)([O-])OP(=O)([O-])OC[C@H]3O[C@@H](N4C=NC5=C4N=CN=C5N)[C@H](OP(=O)([O-])[O-])[C@@H]3O)[C@@H](O)[C@H]2O)=C1

The same reaction in each source database:
- ModelSEED: NADPH + H+ + 3-oxo-lignoceroyl-ACPs = NADP + R-3-hydroxylignoceroyl-ACPs

Names: 3-oxo-lignoceroyl-[acyl-carrier protein] reductase; RXN1G-508.c
EC numbers: 2.3.1.-
Source identifiers: ModelSEED rxn26671
MetaNetX MNXR191793
